MNXR145703: Phosphomannomutase

Reaction: alpha-D-mannose 1-phosphate = alpha-D-mannose 6-phosphate
Mass and charge balanced.
Compounds:
- alpha-D-mannose 1-phosphate (MNXM1106057; chebi:58409), C6H11O9P, charge -2, SMILES O=P([O-])([O-])O[C@H]1O[C@H](CO)[C@@H](O)[C@H](O)[C@@H]1O
- alpha-D-mannose 6-phosphate (MNXM1364108; chebi:60332), C6H11O9P, charge -2, SMILES O=P([O-])([O-])OC[C@H]1O[C@H](O)[C@@H](O)[C@@H](O)[C@@H]1O
EC numbers: 5.4.2.2 (phosphoglucomutase (alpha-D-glucose-1,6-bisphosphate-dependent)); 5.4.2.8 (phosphomannomutase)

The same reaction in each source database:
- BiGG PMANM (Phosphomannomutase): D-Mannose 6-phosphate = D-Mannose 1-phosphate
- KEGG R01818 (D-mannose 6-phosphate 1,6-phosphomutase): D-Mannose 6-phosphate <=> D-Mannose 1-phosphate
- MetaCyc PHOSMANMUT-RXN: alpha-D-mannose 1-phosphate <=> D-mannopyranose 6-phosphate
- Rhea 11140: alpha-D-mannose 1-phosphate = D-mannose 6-phosphate
- SABIO-RK 69: D-Mannose 6-phosphate = D-Mannose 1-phosphate
- ModelSEED rxn01329 (D-mannose 6-phosphate 1,6-phosphomutase; D-Mannose 6-phosphate 1,6-phosphomutase; D-mannose 1,6-phosphomutase; R01818; alpha-D-mannose 1,6-phosphomutase; mannose phosphomutase; phosphomannomutase; phosphomannose mutase): D-mannose-6-phosphate = D-Mannose1-phosphate
- ModelSEED rxn32754 (PHOSMANMUT-RXN.d; D-Mannose 6-phosphate 1,6-phosphomutase; D-mannose 1,6-phosphomutase; D-mannose 6-phosphate 1,6-phosphomutase; alpha-D-mannose 1,6-phosphomutase; mannose phosphomutase; phosphomannomutase; phosphomannose mutase): D-Mannose1-phosphate = D-mannose-6-phosphate
